Ceramide phosphoethanolamine (d20:0)

SwissLipids class SLM:000399786.
Abbreviation: PE-Cer(d20:0)
Synonyms: N-acyleicosasphinganine-1-phosphoethanolamine
Parent class: Ceramide phosphoethanolamine
Formula: C23H48N2O6PR
SMILES: CCCCCCCCCCCCCCCCC[C@@H](O)[C@H](COP([O-])(=O)OCC[NH3+])NC([*])=O
ChEBI: CHEBI:82908
Lipid structures in the class: 85